Organism: Streptococcus pyogenes serotype M3 (strain SSI-1)

Member: Elongation factor P, gene efp (SPs0293), UniProt P0DA87
  Location: Cytoplasm
  Function: Involved in peptide bond synthesis. Stimulates efficient translation and peptide-bond synthesis on native or reconstituted 70S ribosomes in vitro. Probably functions indirectly by altering the affinity of the ribosome for aminoacyl-tRNA, thus increasing their reactivity as acceptors for peptidyl transferase (By similarity).

Pathway: polypeptide chain elongation (protein biosynthesis) in Streptococcus pyogenes serotype M3 (strain SSI-1).
